Regulated entity: α-D-glucosyl-glycogenin
Type: complex
Organism: Homo sapiens
Identifier: SIGNOR-C430
Members: UDP-alpha-D-glucose(2-), Glycogenin

Curated causal relations that act on it:
1. GYS1 (Glycogen [starch] synthase, muscle) up-regulates the quantity of α-D-glucosyl-glycogenin (complex) by chemical modification.
  Evidence (PMID 26882899; Homo sapiens): Glycogenin initiates the first step of glycogen synthesis by self glycosylation of a short 8–12 glucose oligosaccharide primer. Glycogen synthase (GYS) elongates the glucose oligossacharide primer, which utilises UDP-glucose as the glucosyl donor.
2. GYS2 (Glycogen [starch] synthase, liver) up-regulates the quantity of α-D-glucosyl-glycogenin (complex) by chemical modification.
  Evidence (PMID 26882899; Homo sapiens): Glycogenin initiates the first step of glycogen synthesis by self glycosylation of a short 8–12 glucose oligosaccharide primer. Glycogen synthase (GYS) elongates the glucose oligossacharide primer, which utilises UDP-glucose as the glucosyl donor.
3. UDP-alpha-D-glucose(2-) (chemical) up-regulates the quantity of α-D-glucosyl-glycogenin (complex) as its precursor.
  Evidence (PMID 26882899; Homo sapiens): Glycogenin initiates the first step of glycogen synthesis by self glycosylation of a short 8–12 glucose oligosaccharide primer. Glycogen synthase (GYS) elongates the glucose oligossacharide primer, which utilises UDP-glucose as the glucosyl donor.
4. GBE1 (1,4-alpha-glucan-branching enzyme) down-regulates the quantity of α-D-glucosyl-glycogenin (complex) by chemical modification.
  Evidence (PMID 26199317; Homo sapiens): Glycogen branching enzyme 1 (GBE1) plays an essential role in glycogen biosynthesis by generating α-1,6-glucosidic branches from α-1,4-linked glucose chains, to increase solubility of the glycogen polymer. In eukaryotes, glycogenin (EC 2.4.1.186) initiates the synthesis of the linear glucan chain (2), which is elongated by glycogen synthase (GYS, EC 2.4.1.11) (3), functioning in concert with glycogen branching enzyme (GBE, EC 2.4.1.18) to introduce side chains
5. Glycogenin (protein family: GYG2, GYG1) is a component of α-D-glucosyl-glycogenin (complex).
  Evidence (PMID 22160680; Homo sapiens): Glycogenin initiates the synthesis of a maltosaccharide chain covalently attached to itself on Tyr195 via a stepwise glucosylation reaction, priming glycogen synthesis.
6. UDP-alpha-D-glucose(2-) (chemical) is a component of α-D-glucosyl-glycogenin (complex).
  Evidence (PMID 22160681; Homo sapiens): Glycogenin initiates the synthesis of a maltosaccharide chain covalently attached to itself on Tyr195 via a stepwise glucosylation reaction, priming glycogen synthesis.